# GUCY2C
Organism: Homo sapiens
Identifier: P25092
Protein name: Guanylyl cyclase C

Regulation collected from pathway and interaction resources:
GUCA2A (Guanylin) activates GUCY2C [CellChatDB, CellTalkDB, EMBRACE, Fantom5, Guide2Pharma, HINT, HPMR, HPRD, ICELLNET, KEGG, Ramilowski2015, SIGNOR, Wang, connectomeDB2020, iTALK, scConnect; PMID 10601865, 10845107, 11889121, 22384056, 23269669]
GUCA2B (Guanylate cyclase activator 2B) activates GUCY2C [CellChatDB, CellTalkDB, Fantom5, Guide2Pharma, HPMR, Ramilowski2015, SIGNOR, Wang, connectomeDB2020, iTALK, scConnect; PMID 10845107, 22384056]
HNF4A (Hepatocyte nuclear factor 4-alpha) acts on GUCY2C [SPIKE; PMID 10070050]
NHERF4 (Na(+)/H(+) exchange regulatory cofactor NHE-RF4) acts on GUCY2C [DOMINO, HPRD, IntAct, Lit-BM-17, PDZBase, SPIKE; PMID 11950846]
PRKCA (Protein kinase C alpha type) acts on GUCY2C [Kinexus; PMID 8797807]
SRC (Proto-oncogene tyrosine-protein kinase Src) activates GUCY2C [HPRD, Wang; PMID 12649275]
CDX2 (Homeobox protein CDX-2) induces transcription of GUCY2C [DoRothEA-A, ExTRI, GEREDB, HOCOMOCO, JASPAR, NTNU.Curated, PAZAR, TFe, TRRUST, DoRothEA confidence A; PMID 10889158, 11684084, 16361536, 16618413]
AR (Androgen receptor) regulates transcription of GUCY2C [HTRIdb; PMID 20610535]
FOXP3 (Forkhead box protein P3) regulates transcription of GUCY2C [HTRIdb; PMID 20554955]
HNF4A (Hepatocyte nuclear factor 4-alpha) induces transcription of GUCY2C [DoRothEA-A, ExTRI, IntAct, PAZAR, DoRothEA confidence A; PMID 10070050]
Transcription factors without a cited paper, each regulates transcription of GUCY2C: CEBPA [PAZAR, RegNetwork, TRED, DoRothEA confidence A]
Phosphorylation at Ser1052 by PRKCA [KEA; PMID 8797807]

Intercellular roles and location: cell surface, extracellular, intracellular, plasma membrane, plasma membrane transmembrane, receptor, transmembrane, transmembrane predicted